A biosynthetic gene cluster
Organism: Flavobacterium johnsoniae UW101 (NCBI taxon 376686)
Biosynthetic class: PKS
Locus: CP000685.1, positions 1218315-1253377
Annotation: completeness unknown, quality questionable.

Genes, in cluster order
Fjoh_1075 (ABQ04108.1; 429 aa, - strand): Phenylacetate--CoA ligase. predicted role: biosynthetic, additional; domain order AMP-binding; EC 6.2.1.30
Fjoh_1076 (ABQ04109.1; 555 aa, - strand): peptidase family C45, acyl-coenzyme A:6-aminopenicillanic acid acyl-transferase
Fjoh_1077 (ABQ04110.1; 505 aa, - strand): All-trans-retinol 13,14-reductase. predicted role: biosynthetic, additional; EC 1.3.99.23
Fjoh_1078 (ABQ04111.1; 1226 aa, - strand): probable bifunctional phospholipid/glycerol acyltransferase and transporter. predicted role: biosynthetic, additional
Fjoh_1079 (ABQ04112.1; 395 aa, - strand): Candidate beta-glycosyltransferase; Glycosyltransferase family 2. predicted role: biosynthetic, additional; domains Glycos_transf_2
Fjoh_1080 (ABQ04113.1; 161 aa, - strand): hypothetical protein
Fjoh_1081 (ABQ04114.1; 123 aa, - strand): Beta-hydroxyacyl-(acyl-carrier-protein) dehydratase, FabA/FabZ
Fjoh_1082 (ABQ04115.1; 205 aa, - strand): hypothetical protein
Fjoh_1083 (ABQ04116.1; 200 aa, - strand): hypothetical protein
Fjoh_1084 (ABQ04117.1; 211 aa, - strand): hypothetical lipoprotein
Fjoh_1085 (ABQ04118.1; 208 aa, - strand): Possible lipoprotein carrier protein LolA
Fjoh_1086 (ABQ04119.1; 261 aa, - strand): Candidate polysaccharide deacetylase; Carbohydrate esterase family 4. predicted role: biosynthetic, additional
Fjoh_1087 (ABQ04120.1; 353 aa, - strand): 3-oxoacyl-(acyl-carrier-protein) synthase-like protein. predicted role: biosynthetic, additional; domains ketoacyl-synt
Fjoh_1088 (ABQ04121.1; 399 aa, - strand): beta-ketoacyl synthase. predicted role: biosynthetic; domain order PKS_KS(Iterative-KS)
Fjoh_1089 (ABQ04122.1; 85 aa, - strand): hypothetical protein. predicted role: biosynthetic, additional; domain order PP-binding
Fjoh_1090 (ABQ04123.1; 205 aa, - strand): hypothetical protein
Fjoh_1091 (ABQ04124.1; 332 aa, - strand): hypothetical protein
Fjoh_1092 (ABQ04125.1; 266 aa, - strand): hypothetical protein
Fjoh_1093 (ABQ04126.1; 379 aa, - strand): beta-ketoacyl synthase. predicted role: biosynthetic; domain order PKS_KS(Iterative-KS)
Fjoh_1094 (ABQ04127.1; 149 aa, - strand): thioesterase superfamily protein
Fjoh_1095 (ABQ04128.1; 427 aa, - strand): ABC-2 type transporter, permease component. predicted role: transport
Fjoh_1096 (ABQ04129.1; 250 aa, - strand): ABC transporter related, ATPase component. predicted role: transport
Fjoh_1097 (ABQ04130.1; 332 aa, - strand): hypothetical protein
Fjoh_1098 (ABQ04131.1; 134 aa, - strand): hypothetical protein
Fjoh_1099 (ABQ04132.1; 106 aa, - strand): hypothetical protein
Fjoh_1100 (ABQ04133.1; 135 aa, - strand): Possible beta hydroxy acyl ACP dehydratase
Fjoh_1101 (ABQ04134.1; 143 aa, - strand): Possible beta hydroxy acyl ACP dehydratase
darB (Fjoh_1102, ABQ04135.1; 377 aa, - strand): 3-oxoacyl-[acyl-carrier-protein] synthase III protein DarB. predicted role: biosynthetic; domains DarB; EC 2.3.1.41
darA (Fjoh_1103, ABQ04136.1; 300 aa, - strand): Dialkylrecorsinol condensing enzyme DarA
Fjoh_1104 (ABQ04137.1; 292 aa, - strand): lipid A biosynthesis acyltransferase
Fjoh_1105 (ABQ04138.1; 84 aa, - strand): hypothetical protein. predicted role: biosynthetic, additional; domain order PP-binding
Fjoh_1106 (ABQ04139.1; 411 aa, - strand): 3-oxoacyl-[acyl-carrier-protein] synthase I. predicted role: biosynthetic; domain order PKS_KS(Iterative-KS); EC 2.3.1.41
Fjoh_1107 (ABQ04140.1; 243 aa, - strand): short-chain dehydrogenase/reductase SDR. predicted role: biosynthetic, additional; domain order PKS_KR
Fjoh_1108 (ABQ04141.1; 409 aa, - strand): Protein of unknown function with Leptospira KWG-like repeat
Fjoh_1109 (ABQ04142.1; 506 aa, - strand): Histidine ammonia-lyase. EC 4.3.1.3
Fjoh_1110 (ABQ04143.1; 416 aa, + strand): tryptophan halogenase. predicted role: biosynthetic, additional; domains Trp_halogenase

References: PMID 19717629

This cluster makes flexirubin (MIBiG BGC0000838).

Compounds
flexirubin: C43H54O4, 634.4022 Da; SMILES CCCCCCCCCCCCC1=C(C=C(C=C1OC(=O)/C=C/C=C/C=C/C=C/C=C/C=C/C=C/C=C/C2=CC(=C(C=C2)O)C)C)O